# The DUF4190 (DUF4190) Family (TC 9.B.117)

Transporter Classification Database family. Class 9: Incompletely Characterized Transport Systems; subclass 9.B: Putative transport proteins. 12 transport systems.

9.B.117.1.1  DUF4190 protein of 127 aas and 2 TMSs
Example: DUF4190 protein of Bacillus subtilis [Firmicutes]
Protein: E8VD44 - Uncharacterized protein - Bacillus subtilis (strain BSn5) - 2 TMS

9.B.117.1.2  Uncharacteized protein of 115 aas and 2 TMSs.
Example: UP of Geobacillus kaustophilus [Firmicutes]
Protein: U2X237 - Uncharacterized protein - Geobacillus kaustophilus GBlys - 2 TMS

9.B.117.1.3  Uncharacterized protein of 101 aas and 2 TMSs.
Example: UP of Clostridium beijerinckii (Clostridium acetobutylicum) [Firmicutes]
Protein: A6M1J4 - Uncharacterized protein - Clostridium beijerinckii (strain ATCC 51743 / NCIMB 8052) - 2 TMS

9.B.117.1.4  Uncharacterized protein of 141 aas and 2 TMSs.
Example: UP of Clavibacter michiganensis [Actinobacteria]
Protein: A5CU66 - Conserved membrane protein - Clavibacter michiganensis subsp. michiganensis (strain NCPPB 382) - 2 TMS

9.B.117.1.5  Uucharacterized protein of 66 aas and 2 TMSs.
Example: UP of Alloiococcus otitis [Firmicutes]
Protein: K9EA75 - Uncharacterized protein - Alloiococcus otitis ATCC 51267 - 2 TMS

9.B.117.2.1  Uncharacterized protein of 263 aas and 2C-terminal TMSs
Example: UP of Norcardia cyriacigeorgica [Actinobacteria]
Protein: H6QZR2 - Uncharacterized protein - Nocardia cyriacigeorgica (strain GUH-2) - 2 TMS

9.B.117.2.2  Uncharacterized protein of 120 aas and 2 TMSs.
Example: UP of Enterococcus faecalis [Firmicutes]
Protein: R1UML2 - Uncharacterized protein - Enterococcus faecalis EnGen0102 - 2 TMS

9.B.117.2.3  Uncharacterized protein of 201 aas and 2 TMSs.
Example: UP of Chthonomonas calidirosea [Armatimonadetes]
Protein: S0EU10 - Uncharacterized protein - Chthonomonas calidirosea (strain DSM 23976 / ICMP 18418 / T49) - 2 TMS

9.B.117.3.1  Uncharacterized protein of 103 aas and 2 TMSs.
Example: UP of Streptomyces scabies [Actinobacteria]
Protein: C9ZE02 - Putative membrane protein - Streptomyces scabies (strain 87.22) - 2 TMS

9.B.117.3.2  Uncharacterized protein of 90 aas and 2 TMSs.
Example: UP of Micromonospora purpureochromogenes [Actinobacteria]
Protein: I4ETP9 - Uncharacterized protein - Modestobacter marinus (strain BC501) - 2 TMS

9.B.117.3.3  Uncharacterized protein of 113 aas and 2 - 4 TMSs.
Example: UP of Planctomycetaceae bacterium
Protein: OUX05820.1 - hypothetical protein CBE00_09315 - Planctomycetaceae bacterium TMED240 - 3 TMS

9.B.117.4.1  Uncharacterized protein of 549 aas and 3 central TMSs.
Example: UP of Corynebacterium tuscaniense
Protein: WP_102724252.1 - DUF4352 domain-containing protein - Corynebacterium tuscaniense - 3 TMS